SynGO synapse annotation of Chrm1
GO-CAM causal activity model. Organism: Mus musculus.
Rationale: Data show quantitative immunogold labelling of postsynaptic structures in cortex (Figure 3) and hippocampus (Figure 4). Although clearly postsynaptic with accumulation at dendrites widespread receptor labelling is not juxtaposed to cholinergic release sites. This positioned to act as a postsynaptic sensor of volume transmission. Immunoreactivity controlled for specificity on knock out tissue. 17/8/2017 Pim - Based on the known transmembrane topology of the protein, the "integral component of ... membrane" term was chosen.. Experimental description: Material and methods Adult C57Bl/6 mice were used....
Gene products: Chrm1

Annotated activities:
1. activity of Chrm1 [PMID 20335477]
   occurs in: postsynaptic membrane (part of cholinergic synapse (part of cerebral cortex)) [PMID 20335477]

2. activity of Chrm1 [PMID 20335477]
   occurs in: postsynaptic membrane (part of cholinergic synapse (part of hippocampal formation)) [PMID 20335477]